Pathway figure: A schematic diagram showing the proposed signaling pathway underlying the regulation of ovarian cancer progression by HBEGF/EGFR/YAP/HBEGF and NRG1/ERBB3/YAP/NRG1positive feedback autocrine loops
Paper: YAP forms autocrine loops with the ERBB pathway to regulate ovarian cancer initiation and progression. Chunbo He, et al. Oncogene. 2015 Dec 10;34(50):6040-6054. PMC4580488, F10
Text mining of the figure suggests these Homo sapiens genes: YAP1, EGFR, ERBB3, HBEGF, NRG1, NRG2
